Pathway figure: An illustration of glucose metabolism leading from the glycolytic pathway to the tricarboxylic acid cycle (TCA) and electron transport chain (ETC)
Paper: Targeting Glucose Metabolism to Overcome Resistance to Anticancer Chemotherapy in Breast Cancer. Elizabeth Varghese, et al. Cancers (Basel). 2020 Aug;12(8):2252. PMC7464784, Figure 1
Automatic matches of the figure's words to Homo sapiens gene names (unchecked): PFKFB3, F2, VIT, GAPDH, LDHA, ATR

Caption: An illustration of glucose metabolism leading from the glycolytic pathway to the tricarboxylic acid cycle (TCA) and electron transport chain (ETC). (A) Targets and inhibitors of the glycolytic pathway, TCA, and ETC. These inhibitors target key enzymes/components, thereby regulating glucose metabolism. The bold red lines with rounded ends indicate the inhibitory effect of the various agents on target enzymes/components. Classical anticancer drugs like cisplatin, As2O3, and doxorubicin can modulate glycolytic enzymes. Some natural compounds (shown in the green color font) such as resveratrol, genistein, and shikonin can modify the activity of these enzymes. The blue arrows represent how metabolites of the glycolytic pathway contribute to other key biosynthetic pathways that support cancer cell survival and growth. The precursors for de novo biosynthesis of nucleotides are derived from ribose 5-phosphate of the pentose phosphate pathway (PPP), which is a side branch of glucose metabolic pathway. Likewise, 3-PG, a glycolytic intermediate, serves as a precursor for amino acid synthesis, thus fueling anabolic reactions necessary for cancer growth. Similarly, an enhanced lipogenesis controlled by an oncogenic signaling is often associated with an increased tumor glycolysis. Here, DHAP acts as an intermediate for lipid biosynthesis. (B) The various enzymes/components that contribute to drug resistance in cancers and how the non-glycolytic functions of these enzymes contribute to cancer progression is highlighted. The transcription factor, hypoxia-inducible factor-1 (HIF-1), upregulates the expression of the key transporters and glycolytic enzymes, thereby promoting adaptive cancer cell metabolism and supporting tumor progression. Abbreviations; Glc = glucose, Glc-6-P = glucose-6-phosphate, F-6-P = fructose-6-phosphate, F-1,6-P = fructose 1,6 bisphosphate, G-3-P = glyceraldehyde 3 phosphate, DHAP = dihydroxyacetone phosphate, 1,3-BPG = 1,3-bisphosphoglycerate, 3-PG = 3-phosphoglycerate, 2-PG = 2-phosphoglycerate, PEP = phosphoenolpyruvate, GLUT = glucose transporter, MCT1 = monocarboxylate transporter 1, SMI-4a = (5Z)-5-[[3-(Trifluoromethyl)phenyl]methylene]-2,4-thiazolidinedione, 3PO = 3-(3-pyridinyl)-1-(4-pyridinyl)-2-propen-1-one, 3BrPy = 3-bromopyruvate, 2DG = 2-deoxy-D-glucose, DCA = dichloroacetate.
